Organism: Homo sapiens

Complexes listed under this subunit:
1. O19707, [this subunit], Q30069 [PDB; PDB:8vdd, PDB:8vcx]
2. Insulin complex: [this subunit] x2 [ComplexPortal, PDB; PMID 18688235, 14755292, 10489447, 23416304; PDB:1qiy, PDB:1ev3, PDB:1jco, PDB:3zu1, PDB:2om0, PDB:3bxq, PDB:3v19, PDB:2ws4]

Subunit: INS